MNXR180115: TR_met617_c_g

Reaction: 6-deoxycathasterone [side 1] = 6-deoxycathasterone [side 2]
Mass and charge balanced. Transport between compartments.

The same reaction in each source database:
- ModelSEED rxn32184 (TR_met617_c_g): 6-Deoxocathasterone [inside] = 6-Deoxocathasterone [outside]
- ModelSEED rxn32192 (TR_met617_c_r): 6-Deoxocathasterone [inside] = 6-Deoxocathasterone [outside]
